Kinetic measurements of one enzymatic reaction
Streptococcus pneumoniae: hyaluronate lyase (EC 4.2.2.1), SP_0314 (Q54873). Source: The Function of Hydrophobic Residues in the Catalytic Cleft of Streptococcus pneumoniae Hyaluronate Lyase (PMID 12446724).
  - forward direction; rate law Michaelis-Menten; recombinant; pH 6, 37 °C; Vmax 0.003833 ± 0.0001667 mol s^-1 g^-1, Vmax/Km(Hyaluronate) 42.67 l g^-1 s^-1, Km(Hyaluronate) 9e-05 ± 3e-05 M, concentration(unknown compound) 3.33e-05 mg/ml, concentration(Hyaluronate) 1.2e-05 to 0.002 M
  - forward direction
Streptococcus pyogenes: hyaluronate lyase (EC 4.2.2.1).
  - forward direction; rate law Michaelis-Menten; pH 6, 37 °C; Km(Hyaluronate) 0.00038 M, concentration(Hyaluronate) 7.4e-05 to 0.0024 M
Streptococcus pyogenes phage: hyaluronate lyase (EC 4.2.2.1), HYLP2 (Q54699). Source: Unusual structural features of the bacteriophage-associated hyaluronate lyase (hylp2) (PMID 16415347).
  - forward direction; rate law Michaelis-Menten; recombinant; pH 6, 25 °C; concentration(Hyaluronate) 0.012 to 0.5 mg/ml, concentration(unknown compound) 0.0015 mg/ml, Km(Hyaluronate) 0.31 ± 0.02 mg/ml
  - forward direction; rate law Michaelis-Menten; recombinant; pH 6, 25 °C; concentration(unknown compound) 0.003 mg/ml, concentration(Hyaluronate) 0.012 to 0.5 mg/ml, Km(Hyaluronate) 0.23 ± 0.02 mg/ml

Reaction: Hyaluronate <-> 3-(4-Deoxy-beta-D-gluc-4-enuronosyl)-N-acetyl-D-glucosamine (SABIO-RK)